Curated chemical-gene interactions, Comparative Toxicogenomics Database
Organism: Oncorhynchus mykiss

The compound results in increased expression of mRNA:
- ESR2, VTG1, ZRP (PMID 17823450)

The compound binds to protein:
- ER (PMID 16398133)
- ESR1 (PMID 11162928)

Interactions in context:
- [Estradiol co-treated with the compound] results in increased expression of CD82 mRNA (PMID 17823450)
- [Estradiol co-treated with the compound] results in increased expression of CHUK mRNA (PMID 17823450)
- [Estradiol co-treated with the compound] results in increased expression of ESR1 mRNA (PMID 17823450)
- the compound binds to and results in decreased activity of ESR1 protein (PMID 18348622)
- [Estradiol co-treated with the compound] results in increased expression of ESR2 mRNA (PMID 17823450)
- [Estradiol co-treated with the compound] results in decreased expression of F3 mRNA (PMID 17823450)
- [Estradiol co-treated with the compound] results in increased expression of KLF9 mRNA (PMID 17823450)
- [Estradiol co-treated with the compound] results in increased expression of VTG1 mRNA (PMID 17823450)
- [Estradiol co-treated with the compound] results in increased expression of ZRP mRNA (PMID 17823450)

Compound: Tamoxifen (MeSH D013629)
